Gabrb3 (MGI:MGI:95621)
Organism: Mus musculus
Type: Gene Ontology causal activity model

Annotated activities:
- Gabrb3 has GABA-A receptor activity [sequence orthology: PMID 7893750]
- Gabrb3 acts causally upstream of or within gamma-aminobutyric acid signaling pathway [sequence orthology: PMID 7893750]
Other statements:
- Gabrb3 (located in inhibitory synapse) [sequence orthology: GO_REF:0000008]
- Gabrb3 (located in plasma membrane) [sequence orthology: GO_REF:0000008]